MNXR158374: Galactosylceramidase

Reaction: Ceramide (homo sapiens) (MNXM1103817) + D-glucose (MNXM1364061) = Galactocerebroside (homo sapiens) (MNXM1103989) + H2O (WATER)
Not balanced or not checked.

The same reaction in each source database:
- BiGG HMR_0793 (Galactosylceramidase): Ceramide (homo sapiens) + D-Glucose = Galactocerebroside (homo sapiens) + H2O H2O
